Organism: Homo sapiens
Source: CORUM
Cell line: T98G cells
Purification: coimmunoprecipitation
Reference: PMID 17531812

Subunits (5):
- LIN54 (lin-54 DREAM MuvB core complex component): Protein lin-54 homolog
- LIN37 (lin-37 DREAM MuvB core complex component): Protein lin-37 homolog
- LIN52 (lin-52 DREAM MuvB core complex component): Protein lin-52 homolog
- MYBL2 (MYB proto-oncogene like 2): Myb-related protein B
- LIN9 (lin-9 DREAM MuvB core complex component): Protein lin-9 homolog

Complex: MYBL2-LIN9-LIN37-LIN52-LIN54 complex
MuvB proteins LIN9, LIN37, LIN52, and LIN54 remained associated with each other in S phase and bound B-MYB (MYBL2).
Functions: regulation of cell cycle
